Pathway: alpha-ribazole biosynthesis
Organism: Brucella suis (strain ATCC 23445 / NCTC 10510)

Class: Nucleoside biosynthesis

Sub-pathway: alpha-ribazole from 5,6-dimethylbenzimidazole
Step 1 of 2: Nicotinate-nucleotide--dimethylbenzimidazole phosphoribosyltransferase, gene cobT (BSUIS_A0905), UniProt B0CLJ2, EC 2.4.2.21
  5,6-dimethylbenzimidazole + nicotinate beta-D-ribonucleotide = alpha-ribazole 5'-phosphate + nicotinate + H(+) [RHEA:11196]
  Evidence for the pathway: by sequence model
